MNXR114094: 2-methyl-3-oxo-3-ureidopropanoate amidohydrolase (urea- and methylmalonate-forming)

Reaction: urea + methylmalonate + 2 H(+) = 3-Oxo-3-ureidoisobutyrate + H2O
Mass and charge balanced.
EC numbers: 3.5.1.95 (N-malonylurea hydrolase)

The same reaction in each source database:
- KEGG R10778 (2-methyl-3-oxo-3-ureidopropanoate amidohydrolase (urea- and methylmalonate-forming)): 3-Oxo-3-ureidoisobutyrate + H2O <=> Methylmalonate + Urea
